MNXR195858: R05544

Reaction: 1-Formyl-2-indanone + pyruvate = 2-Hydroxy-4-(2-oxo-1,3-dihydro-2H-inden-1-ylidene)but-2-enoic acid + H2O
Mass and charge balanced.

The same reaction in each source database:
- ModelSEED rxn03833 (R05544): H2O + 2-Hydroxy-4-(2-oxo-1,3-dihydro-2H-inden-1-ylidene)but-2-enoic acid = Pyruvate + 1-Formyl-2-indanone
